Curated chemical-gene interactions, Comparative Toxicogenomics Database
Organism: Canis lupus familiaris

Effects on cell and tissue processes:
- the compound results in increased vasoconstriction, in Mesenteric Arteries (PMID 3463562)
- Saponins promotes the reaction [the compound results in increased vasoconstriction], in Mesenteric Arteries (PMID 3463562)

Compound: barium chloride (MeSH C024986)
